Initiating events in autophagy
Autophagy-dependent secretion: mechanism, factors secreted, and disease implications. Jacob New, et al. Autophagy. 2019;15(10):1682-1693. PMC6735501, F1

Initiating events in autophagy. The autophagic pathway centers around a convergence of 3 broad initiating events: 1) a catalytic cascade regulated by nutrient sensors, AMPK and MTORC1, leads to the phosphorylation of ULK1 and the subsequent activation of the BECN1 complex, which is essential for membrane nucleation and expansion; 2) the lipidation of LC3, which incorporates as LC3-II into the autophagic membrane; and 3) cargo recruitment by SQSTM1 or another autophagy cargo receptor, which bind primarily ubiquitinated (represented as ‘Ub’) cargo and traffic the cargo to the developing autophagic membrane.

Text mining of the figure suggests these Homo sapiens genes: SQSTM1, ULK1, ATG13, RB1CC1, ATG101, BECN1, PIK3R4, PIK3C3, ATG7, ATG12, ATG10, ATG5, ATG16L1, ATG3
